MNXR112771: R09341

Reaction: UWM6 (MNXM5330) = Rabelomycin (MNXM739097)
Not balanced or not checked.
Compounds:
- UWM6 (MNXM5330; metacycM:CPD-12949), C19H18O6, charge 0, SMILES C[C@]1(O)CC(=O)[C@@H]2C3=CC4=CC=CC(O)=C4C(O)=C3C(=O)C[C@]2(O)C1
- Rabelomycin (MNXM739097; chebi:32086), C19H14O6, charge 0, SMILES C[C@]1(O)CC(=O)C2=C(C=C(O)C3=C2C(=O)C2=CC=CC(O)=C2C3=O)C1

The same reaction in each source database:
- KEGG R09341: UWM6 <=> Rabelomycin
- ModelSEED rxn16182 (R09341): UWM6 = 5 H+ + Rabelomycin
